CSF2RA: innate immunity interactions
Curated in InnateDB. Organism: Homo sapiens.

LCP1 physically associates with CSF2RA (physical association). anti bait coimmunoprecipitation, eosinophil, PMID 21525390
LCP1, PRKCB, CSF2RA, CSF2RB, PXN and CFL1 physically associate (physical association). anti bait coimmunoprecipitation, eosinophil, PMID 21525390